Ortholog: Herpesviridae large tegument protein deneddylase
KEGG ortholog K21075
Symbol: UL36, UL48
EC: 3.4.19.12, 3.4.22.-

Pathways
  Virion - Herpesvirus (map03266)
  Herpes simplex virus 1 infection (map05168)

Networks
  Herpes simplex virus 1 (HSV-1) (nt06168)
  RLR signaling (nt06519)
  HSV UL36USP to RIG-I-like receptor signaling pathway (N00566)

Functional classification
  KEGG Orthology (KO) > Brite Hierarchies > Protein families: metabolism > Peptidases and inhibitors
  KEGG Orthology (KO) > Brite Hierarchies > Viral protein families > Viral proteins
  Enzymes > 3. Hydrolases > 3.4  Acting on peptide bonds (peptidases) > 3.4.19  Omega peptidases > 3.4.19.12  ubiquitinyl hydrolase 1
  Peptidases and inhibitors > Cysteine peptidases > Family C76
  Viral proteins > dsDNA viruses > Other herpesvirus

Cross-references
  GO: 0036459 0019784

References
  Kattenhorn LM et al. A deubiquitinating enzyme encoded by HSV-1 belongs to a family of cysteine proteases that is conserved across the family Herpesviridae. Mol Cell 19:547-57 (2005) doi:10.1016/j.molcel.2005.07.003
  Shanda SK and Wilson DW. UL36p is required for efficient transport of membrane-associated herpes simplex virus type 1 along microtubules. J Virol 82:7388-94 (2008) doi:10.1128/JVI.00225-08
  Roberts AP et al. Differing roles of inner tegument proteins pUL36 and pUL37 during entry of herpes simplex virus type 1. J Virol 83:105-16 (2009) doi:10.1128/JVI.01032-08
  Kim YE et al. Involvement of the N-Terminal Deubiquitinating Protease Domain of Human Cytomegalovirus UL48 Tegument Protein in Autoubiquitination, Virion Stability, and Virus Entry. J Virol 90:3229-42 (2016) doi:10.1128/JVI.02766-15
